One subsystem of Curated model of A. baumannii AYE (BioModels MODEL2406250007), a genome-scale metabolic model of Acinetobacter baumannii AYE: 1 reaction.

- ATP [cytosol] + H2O [cytosol] + Putrescine [extracellular space] -> ADP [cytosol] + H+ [cytosol] + Phosphate [cytosol] + Putrescine [cytosol]. Putrescine transport via ABC system (EC 3.6.3.31), no gene assigned. Rhea 29998, 29996; MetaNetX MNXR103338.

Subsystem: PTRC transport